Phosphatidylethanolamine biosynthesis in Nitrosomonas eutropha (strain DSM 101675 / C91 / Nm57)

Class: Phospholipid metabolism

Sub-pathway: phosphatidylethanolamine from CDP-diacylglycerol
Step 2 of 2: Phosphatidylserine decarboxylase proenzyme, gene psd (Neut_1259), UniProt Q0AGM1, EC 4.1.1.65
  a 1,2-diacyl-sn-glycero-3-phospho-L-serine + H(+) = a 1,2-diacyl-sn-glycero-3-phosphoethanolamine + CO2 [RHEA:20828]
  Cofactors: pyruvate
  Location: Cell membrane; Peripheral membrane protein
  Evidence for the pathway: by sequence model
